Npcd (MGI:MGI:3845555)
Organism: Mus musculus
Type: Gene Ontology causal activity model

Annotated activities:
- Npcd has protein domain specific binding; input Ptpro [physical interaction: PMID 15593341]
Other statements:
- Npcd (located in cytoplasm (part of neuron; part of hippocampus)) [direct assay: PMID 15593341]
- Npcd (located in cytoplasmic side of plasma membrane (part of neuron)) [direct assay: PMID 15593341]
- Npcd (located in cytosol) [direct assay: PMID 15593341]
- Npcd (located in dendrite (part of neuron)) [direct assay: PMID 15593341]
- Npcd (located in filopodium) [direct assay: PMID 15593341]
- Npcd (located in growth cone) [direct assay: PMID 15593341]
- Npcd (located in neuronal cell body (part of neuron)) [direct assay: PMID 15593341]
- Npcd (located in nucleus (part of hippocampus; part of neuron)) [direct assay: PMID 15593341]